GANAB: innate immunity interactions
Curated in InnateDB. Organism: Homo sapiens.

- ISG15 interacts with GANAB (physical association). affinity chromatography technology, PMID 16009940; unspecified method, epithelial cell, cervical cancer cell line, PMID 16009940